Curated chemical-gene interactions, Comparative Toxicogenomics Database
Organism: Homo sapiens

Interactions in context:
- BMAL2 gene SNP affects the susceptibility to the compound (PMID 25622337)
- COLEC12 gene SNP affects the susceptibility to the compound (PMID 25622337)

Compound: fumaronitrile (MeSH C057444)
